Reaction: 3'-Phosphoadenylyl sulfate + 4-Ethylphenol <-> Adenosine 3',5'-bisphosphate + 4-Ethylphenyl sulfate (SABIO-RK)

Homo sapiens: aryl sulfotransferase (EC 2.8.2.1), SULT1A1 (P50225). Source: Analysis of the substrate specificity of human Sulfotransferases SULT1A1 and SULT1A3: Site-directed mutagenesis and kinetic studies (PMID 10441143).
  4-Ethylphenol + 3'-Phosphoadenylyl sulfate => Adenosine 3',5'-bisphosphate + 4-Ethylphenyl sulfate; rate law Michaelis-Menten; recombinant; pH 7, 37 °C; Km(4-Ethylphenol) 1.4e-06 ± 1e-07 M, concentration(3'-Phosphoadenylyl sulfate) 5e-08 to 8e-06 M, Vmax/Km(4-Ethylphenol) 3.517 l g^-1 s^-1, concentration(4-Ethylphenol) 2.5e-07 to 0.008 M, Vmax 4.933e-06 ± 2.5e-07 mol s^-1 g^-1
  3'-Phosphoadenylyl sulfate + 4-Ethylphenol => 4-Ethylphenyl sulfate + Adenosine 3',5'-bisphosphate
Homo sapiens: amine sulfotransferase (EC 2.8.2.3), SULT1A3 (P0DMM9). Source: Analysis of the substrate specificity of human Sulfotransferases SULT1A1 and SULT1A3: Site-directed mutagenesis and kinetic studies (PMID 10441143).
  4-Ethylphenol + 3'-Phosphoadenylyl sulfate => Adenosine 3',5'-bisphosphate + 4-Ethylphenyl sulfate; rate law Michaelis-Menten; recombinant; pH 7, 37 °C; concentration(3'-Phosphoadenylyl sulfate) 5e-08 to 8e-06 M, Vmax/Km(4-Ethylphenol) 0.001667 l g^-1 s^-1, concentration(4-Ethylphenol) 2.5e-07 to 0.008 M, Vmax 6.517e-06 ± 1.833e-07 mol s^-1 g^-1, Km(4-Ethylphenol) 0.003254 ± 0.000181 M
  4-Ethylphenol + 3'-Phosphoadenylyl sulfate => Adenosine 3',5'-bisphosphate + 4-Ethylphenyl sulfate